Pathway figure: Glucoraphanin biosynthesis pathway
Paper: Sulforaphane in cancer precision medicine: from biosynthetic origins to multiscale mechanisms and clinical translation. Zhipeng Zhao, et al. Front Immunol. 2025;16(NA). PMC12611815, F2

Caption: Glucoraphanin biosynthesis pathway. Methionine is first processed by BCAT4 to form MTOB, then MAM1 acts on it. Homomethoxyine and its derivatives (short/long-chain) emerge. Through subsequent steps, glucoraphanin is synthesized, with noted cellular localizations
